Reaction: UTP + alpha-D-Galactose 1-phosphate <-> Diphosphate + UDPgalactose (SABIO-RK)
Pathways: Amino sugar and nucleotide sugar metabolism; Galactose metabolism; Metabolic pathways
KEGG Reaction: R00502
MetaNetX Reaction: MNXR144933

Cucumis melo: UTP-monosaccharide-1-phosphate uridylyltransferase (EC 2.7.7.64), USP (Q0GZS3). Source: Cloning and expression analysis of a UDP-galactose/glucose pyrophosphorylase from melon fruit provides evidence for the major metabolic pathway of galactose metabolism in raffinose oligosaccharide metabolizing plants (PMID 16829585).
  UDPgalactose + Diphosphate => alpha-D-Galactose 1-phosphate + UTP; recombinant; pH 7.5, 30 °C; concentration(Diphosphate) 0.001 M, Km(UDPgalactose) 0.00044 M, concentration(UDPgalactose) 0 to 0.001 M, Vmax 0.01042 mol s^-1 g^-1
  UTP + alpha-D-Galactose 1-phosphate => UDPgalactose + Diphosphate; recombinant; pH 7.5, 30 °C; concentration(alpha-D-Galactose 1-phosphate) 0 to 0.005 M, concentration(UTP) 0.0025 M, Vmax 0.0119 mol s^-1 g^-1, Km(alpha-D-Galactose 1-phosphate) 0.00043 M
Cucumis melo: UTP---glucose-1-phosphate uridylyltransferase (EC 2.7.7.9), Q19TV8. Source: Cloning and expression analysis of a UDP-galactose/glucose pyrophosphorylase from melon fruit provides evidence for the major metabolic pathway of galactose metabolism in raffinose oligosaccharide metabolizing plants (PMID 16829585).
  UDPgalactose + Diphosphate => alpha-D-Galactose 1-phosphate + UTP; recombinant; pH 7.5, 30 °C; concentration(UDPgalactose) 0 to 0.001 M, concentration(Diphosphate) 0.001 M, Km(UDPgalactose) 0.00026 M, Vmax 0.0119 mol s^-1 g^-1
Oryctolagus cuniculus: UTP---glucose-1-phosphate uridylyltransferase (EC 2.7.7.9). Source: Uridine diphosphate glucose pyrophosphorylase (PMID 4436332).
  Diphosphate + UDPgalactose => UTP + alpha-D-Galactose 1-phosphate; tissue liver; pH 7.8; Km(UDPgalactose) 0.00042 M, concentration(Diphosphate) 0.002 M, concentration(UDPgalactose) 0.0004 M
Pisum sativum: UTP-monosaccharide-1-phosphate uridylyltransferase (EC 2.7.7.64), USP (Q5W915). Source: UDP-sugar pyrophosphorylase with broad substrate specificity toward various monosaccharide 1-phosphates from pea sprouts (PMID 15326166).
  UTP + alpha-D-Galactose 1-phosphate => UDPgalactose + Diphosphate; tissue sprout; rate law Michaelis-Menten; pH 7, 35 °C; Vmax 0.002683 mol s^-1 g^-1, Km(alpha-D-Galactose 1-phosphate) 0.00058 M, concentration(alpha-D-Galactose 1-phosphate) 0.0002 to 0.0028 M, concentration(UTP) 0.001 M